Organism: Homo sapiens
Source: CORUM
Cell line: HEK293 cells
Purification: coimmunoprecipitation; pull down
Reference: PMID 21084288

Subunits (2):
- CAV3 (caveolin 3): Caveolin-3
- CACNA1H (calcium voltage-gated channel subunit alpha1 H): Voltage-dependent T-type calcium channel subunit alpha-1H

Complex: CACNA1H-CAV3 complex
The functional modulation of the Cav3.2 channels by Cav-3 is important for understanding the compartmentalized regulation of Ca2+ signaling during normal and pathological processes.
Synonyms: Cav3.2-CAV3 complex
Functions: regulation of calcium ion transmembrane transporter activity
